EC 1.1.1.9: D-xylulose reductase

Reaction catalysed:
- xylitol + NAD(+) = D-xylulose + NADH + H(+)
Other names: xylitol dehydrogenase
Comments:
- Also acts as an L-erythrulose reductase.
Class: Oxidoreductases (EC 1.-.-.-) > Acting on the CH-OH group of donors (EC 1.1.-.-) > With NAD(+) or NADP(+) as acceptor (EC 1.1.1.-)
Rhea reactions: xylitol + NAD(+) = D-xylulose + NADH + H(+) (RHEA:20433)
Cofactors recorded on its proteins: Zn(2+) (30)
Pathways recorded on its proteins:
- Carbohydrate degradation; L-arabinose degradation via L-arabinitol; D-xylulose 5-phosphate from L-arabinose (fungal route) (12)

Swiss-Prot proteins (31 in 28 organisms):
- Agrobacterium fabrum (strain C58 / ATCC 33970) (Agrobacterium tumefaciens (strain C58)): Atu4318 (Q8U7Y1)
- Arabidopsis thaliana (Mouse-ear cress): SDH (Q9FJ95)
- Arthroderma otae (strain ATCC MYA-4605 / CBS 113480) (Microsporum canis): xdhA (C5FTT1)
- Aspergillus clavatus (strain ATCC 1007 / CBS 513.65 / DSM 816 / NCTC 3887 / NRRL 1 / QM 1276 / 107): xdhA (A1CFY8)
- Aspergillus fischeri (strain ATCC 1020 / DSM 3700 / CBS 544.65 / FGSC A1164 / JCM 1740 / NRRL 181 / WB 181) (Neosartorya fischeri): xdhA (A1D9C9)
- Aspergillus fumigatus (strain ATCC MYA-4609 / CBS 101355 / FGSC A1100 / Af293) (Neosartorya fumigata): xdhA (Q4WAU7)
- Aspergillus fumigatus (strain CBS 144.89 / FGSC A1163 / CEA10) (Neosartorya fumigata): xdhA (B0YC65)
- Aspergillus nidulans (strain FGSC A4 / ATCC 38163 / CBS 112.46 / NRRL 194 / M139) (Emericella nidulans): xdhA (Q5ARL6)
- Aspergillus niger: xdhA (Q5GN51)
- Aspergillus niger (strain ATCC MYA-4892 / CBS 513.88 / FGSC A1513): xdhA (A2QY54)
- Aspergillus oryzae (strain ATCC 42149 / RIB 40) (Yellow koji mold): xdhA (Q86ZV0)
- Aspergillus terreus (strain NIH 2624 / FGSC A1156): xdhA (Q0CWQ2)
- Bacillus subtilis (strain 168): gutB (Q06004)
- Bombyx mori (Silk moth): SDH (Q02912)
- Bos taurus (Bovine): SORD (Q58D31)
- Halalkalibacterium halodurans (strain ATCC BAA-125 / DSM 18197 / FERM 7344 / JCM 9153 / C-125) (Bacillus halodurans): gutB (Q9Z9U1)
- Homo sapiens (Human): SORD (Q00796)
- Macaca fascicularis (Crab-eating macaque) (Cynomolgus monkey): SORD (Q4R639)
- Mesorhizobium japonicum (strain LMG 29417 / CECT 9101 / MAFF 303099) (Mesorhizobium loti (strain MAFF 303099)): mlr4915 (Q98D10)
- Morganella morganii (Proteus morganii): Q59545
- Mus musculus (Mouse): Sord (Q64442)
- Ovis aries (Sheep): SORD (P07846)
- Pongo abelii (Sumatran orangutan) (Pongo pygmaeus abelii): SORD (Q5R5F3)
- Rattus norvegicus (Rat): Sord (P27867)
- Rhizobium meliloti (strain 1021) (Ensifer meliloti) (Sinorhizobium meliloti): R02526 (Q92MT4)
- Saccharomyces cerevisiae (strain ATCC 204508 / S288c) (Baker's yeast): SOR1 (P35497), SOR2 (Q07786), XYL2 (Q07993)
- Scheffersomyces stipitis (strain ATCC 58785 / CBS 6054 / NBRC 10063 / NRRL Y-11545) (Yeast) (Pichia stipitis): XYL2 (P22144)
- Sus scrofa (Pig): SORD (Q29318), P83049
